# Protonitazene
KEGG compound C22683

[Properties]
Formula: C23H30N4O3
Exact mass: 410.2318
Mol weight: 410.51

[Classification]
Narcotics and psychotropics in Japan [br08308.html] > Narcotics by Cabinet Order Article 1 (163 substances)

[Cross-references]
CAS: 95958-84-2
PubChem: 497620038
ChEBI: 234363
